Reaction: 2-Oxoglutarate + L-2-Amino-4-methoxy-4-oxobutanoic acid <-> L-Glutamate + 2-Oxo-4-methoxy-4-oxobutanoic acid (SABIO-RK)

Lupinus albus: aspartate transaminase (EC 2.6.1.1). Source: Effects of substrate structural analogues on the enzymatic activities of aspartate aminotransferase isoenzymes (PMID 11697045).
  2-Oxoglutarate + L-2-Amino-4-methoxy-4-oxobutanoic acid => 2-Oxo-4-methoxy-4-oxobutanoic acid + L-Glutamate; tissue leaf; rate law Ping Pong Bi Bi; Km(L-2-Amino-4-methoxy-4-oxobutanoic acid) 0.02031 ± 0.0022 M, concentration(L-2-Amino-4-methoxy-4-oxobutanoic acid) 0.003 to 0.02 M, Vmax 2.1e-05 ± 2e-06 katal g^-1, concentration(2-Oxoglutarate) 0.00015 to 0.002 M
  L-2-Amino-4-methoxy-4-oxobutanoic acid + 2-Oxoglutarate => 2-Oxo-4-methoxy-4-oxobutanoic acid + L-Glutamate; tissue leaf; rate law Ping Pong Bi Bi; concentration(2-Oxoglutarate) 0.00015 to 0.002 M, Km(L-2-Amino-4-methoxy-4-oxobutanoic acid) 0.00409 ± 0.00033 M, concentration(L-2-Amino-4-methoxy-4-oxobutanoic acid) 0.003 to 0.02 M, Vmax 4.667e-06 ± 1.667e-07 katal g^-1